Organism: Homo sapiens

## Subunits
Inhibitor of nuclear factor kappa-B kinase subunit alpha (CHUK, UniProt O15111), EC 2.7.11.10. Acts as part of the IKK complex in the conventional pathway of NF-kappa-B activation and phosphorylates inhibitors of NF-kappa-B thus leading to the dissociation of the inhibitor/NF- kappa-B complex and ultimately the degradation of the inhibitor. As part of the non-canonical pathway of NF-kappa-B activation, the MAP3K14-activated CHUK/IKKA homodimer phosphorylates NFKB2/p100 associated with RelB, inducing its proteolytic processing to NFKB2/p52 and the formation of NF-kappa-B RelB-p52 complexes. Also phosphorylates NCOA3. Phosphorylates 'Ser-10' of histone H3 at NF- kappa-B-regulated promoters during inflammatory responses triggered by cytokines
Inhibitor of nuclear factor kappa-B kinase subunit beta (IKBKB, UniProt O14920), EC 2.7.11.10. Acts as part of the IKK complex in the conventional pathway of NF-kappa-B activation and phosphorylates inhibitors of NF-kappa-B thus leading to the dissociation of the inhibitor/NF- kappa-B complex and ultimately the degradation of the inhibitor. Also phosphorylates NCOA3

Enzyme or complex: IKKA-IKKB complex